EVX2 (even-skipped homeobox 2)
Homo sapiens, CollecTRI2

Regulator class: DNA-binding transcription factor
Content: signed links from curated resources and from text mining of abstracts (ExTRI2); counts in brackets are statements of an increase or a decrease

Targets with no sign in the literature, given a positive sign by the database's default rules (2):
- HOXD3 (homeobox D3): ExTRI2; PMID 1684419, 1675198
- HOXD13 (homeobox D13): ExTRI2; PMID 17245451, 7579515
